2,3-bis(2-hydroxyethylsulfanyl)-(1,4)naphthoquinone
Homo sapiens, Comparative Toxicogenomics Database, MeSH C451261

2,3-bis(2-hydroxyethylsulfanyl)-(1,4)naphthoquinone results in increased activity of protein:
- CASP3 (PMID 20150630)

Effects on cell and tissue processes:
- 2,3-bis(2-hydroxyethylsulfanyl)-(1,4)naphthoquinone results in increased apoptotic DNA fragmentation, in Bronchi, Cell Line, Tumor (PMID 20150630)
- 2,3-bis(2-hydroxyethylsulfanyl)-(1,4)naphthoquinone results in increased apoptotic DNA fragmentation, in Pancreas, Cell Line, Tumor (PMID 20150630)
